Organism: Homo sapiens

Regulation collected from pathway and interaction resources:
Signalling regulators without a cited paper, each activates [this gene product]: CD274, CD28 [KEGG]
Binding partners, no direction known: IRF3 [KEGG]

Intercellular roles and location: intracellular, transmembrane

Target: MBOAT7
Identifier: Q96N66
Protein name: Membrane-bound acylglycerophosphatidylinositol O-acyltransferase MBOAT7